Keap1-Nrf2 signalling pathway for gene expression control
Deuterium-Depleted Water in Cancer Therapy: A Systematic Review of Clinical and Experimental Trials. Yutong Lu, et al. Nutrients. 2024 May;16(9). PMC11085166, F2

Schematic representation of the Keap1-Nrf2 signalling pathway for gene expression control. (By Figdraw). Excess ROS induces the suppression of Keap1, further disassociating Nrf2 from Keap1 to enter the nucleus. Accumulation of Nrf2 in the cellular nucleus causes antioxidative gene expression, suppressing ROS production. Additionally, DDW controls the expression level of antioxidative genes and inhibits the oxidative genes

Candidate Homo sapiens genes, from OCR of the figure and alias matching: KEAP1, CAT, NQO1, PON1, MPO
